Organism: Homo sapiens
Source: CORUM
Purification: two hybrid; cross-linking study
Reference: PMID 12096124

Subunits (1):
- PEX14 (peroxisomal biogenesis factor 14): Peroxisomal membrane protein PEX14; 2 copies

Complex: PEX14 homodimer
Functions: peroxisome; peroxisome organization; protein-containing complex assembly
